A KEGG ortholog group

Pathways
- Chemokine signaling pathway (map04062)
- Phagosome (map04145)
- Osteoclast differentiation (map04380)
- Neutrophil extracellular trap formation (map04613)
- Fc gamma R-mediated phagocytosis (map04666)
- Leukocyte transendothelial migration (map04670)
- Prion disease (map05020)
- Leishmaniasis (map05140)
- Chemical carcinogenesis - reactive oxygen species (map05208)
- Diabetic cardiomyopathy (map05415)
- Lipid and atherosclerosis (map05417)
- Fluid shear stress and atherosclerosis (map05418)

Diseases
- Chronic granulomatous disease (H00098)
- Granulibacter infection (H01167)

Functional classification
- KEGG Orthology (KO) > Brite Hierarchies > Protein families: genetic information processing > Membrane trafficking
- Membrane trafficking > Others > NADPH oxidases (Nox) and associated proteins > Nox associated proteins

The ortholog described above: neutrophil cytosolic factor 1
KEGG ortholog K08011
Symbol: NCF1, P47PHOX

Genes in model organisms
- Homo sapiens (human): NCF1
- Mus musculus (house mouse): Ncf1
- Rattus norvegicus (rat): Ncf1
- Danio rerio (zebrafish): ncf1

Cross-references
- GO: 0016175

References
- Sumimoto H. Structure, regulation and evolution of Nox-family NADPH oxidases that produce reactive oxygen species. FEBS J 275:3249-77 (2008) doi:10.1111/j.1742-4658.2008.06488.x
- Lomax KJ et al. Recombinant 47-kilodalton cytosol factor restores NADPH oxidase in chronic granulomatous disease. Science 245:409-12 (1989) PMID:2547247
